EC 2.3.3.16: citrate synthase (unknown stereospecificity) (BRENDA) (part 1 of 5)
Reaction: acetyl-CoA + H2O + oxaloacetate = citrate + CoA
Class: Transferases > Acyltransferases > Acyl groups converted into alkyl groups on transfer
Synonyms: CIT1, CitA, citrate condensing enzyme, citrate oxaloacetate-lyase (CoA-acetylating), citrate oxaloacetate-lyase, CoA-acetylating, citrate synthase, citrate synthase Cit1, citrate synthetase, citric synthase, citric-condensing enzyme, citrogenase, CitZ, CS, CS2, CS4, CSY, CTS, EC 4.1.3.7, gltA, GltA2, MCS, mitochondrial citrate synthase, More, oxalacetic transacetase, oxaloacetate transacetase, peroxisomal citrate synthase, Rv0896, SbnG, Si-citrate synthase, SSO2589, synthase, citrate, type II citrate synthase
BRENDA pathways: citric acid cycle; methylaspartate cycle; propionate fermentation
KEGG pathways: Biosynthesis of secondary metabolites; Glyoxylate and dicarboxylate metabolism; Microbial metabolism in diverse environments; Propanoate metabolism
MetaCyc pathways: 2-methylcitrate cycle I; 2-methylcitrate cycle II; TCA cycle I (prokaryotic); TCA cycle II (plants and fungi); TCA cycle III (animals); TCA cycle IV (2-oxoglutarate decarboxylase); TCA cycle V (2-oxoglutarate synthase); TCA cycle VI (Helicobacter); TCA cycle VII (acetate-producers); ethene biosynthesis V (engineered); glyoxylate cycle; methylaspartate cycle; mixed acid fermentation; nitrogen remobilization from senescing leaves; partial TCA cycle (obligate autotrophs)

Danson, M.J.; Black, S.C.; Woodland, D.L.; Wood, P.A. Citric acid cycle enzymes of the archaebacteria: citrate synthase and succinate thiokinase (1985), FEBS Lett., 179, 120-124.
Organisms: Haloarcula vallismortis, Halobacterium salinarum, Haloferax volcanii, Methanosarcina barkeri, Natronobacterium gregoryi, Natronococcus occultus, Natronomonas pharaonis, Sulfolobus acidocaldarius, Thermoplasma acidophilum, Sulfolobus acidocaldarius DSM 639
Substrates and products: acetyl-CoA + oxaloacetate + H2O -> citrate + CoA [Methanosarcina barkeri, Halobacterium salinarum, Haloarcula vallismortis, Haloferax volcanii, Natronomonas pharaonis, Natronobacterium gregoryi, Natronococcus occultus, Sulfolobus acidocaldarius, Thermoplasma acidophilum, Sulfolobus acidocaldarius DSM 639]
Inhibitors (-): 2-oxoglutarate [Haloarcula vallismortis, Haloferax volcanii, Methanosarcina barkeri, Natronobacterium gregoryi, Natronococcus occultus, Sulfolobus acidocaldarius, Thermoplasma acidophilum]; 2-oxoglutarate (no inhibition) [Halobacterium salinarum, Natronomonas pharaonis]; ATP [Haloarcula vallismortis, Halobacterium salinarum, Haloferax volcanii, Methanosarcina barkeri, Natronobacterium gregoryi, Natronococcus occultus, Natronomonas pharaonis, Sulfolobus acidocaldarius, Thermoplasma acidophilum]; NADH [Halobacterium salinarum, Haloferax volcanii, Methanosarcina barkeri, Natronobacterium gregoryi, Natronomonas pharaonis, Sulfolobus acidocaldarius, Thermoplasma acidophilum]
Ki: 0.1 mM for NADH (below) [Methanosarcina barkeri]; 0.3 mM for ATP (below) [Methanosarcina barkeri]; 0.3 mM for 2-oxoglutarate (below) [Methanosarcina barkeri]; 0.9 mM for ATP [Sulfolobus acidocaldarius]; 1.9 mM for ATP [Haloferax volcanii]; 2.2 mM for ATP [Thermoplasma acidophilum]; 2.2 mM for 2-oxoglutarate [Sulfolobus acidocaldarius]; 3.2 mM for NADH [Natronobacterium gregoryi]; 4.2 mM for ATP [Natronobacterium gregoryi]; 4.6 mM for NADH [Sulfolobus acidocaldarius]; 5.2 mM for NADH [Natronomonas pharaonis]; 5.4 mM for NADH [Thermoplasma acidophilum]; 5.4 mM for 2-oxoglutarate [Thermoplasma acidophilum]; 5.6 mM for ATP [Halobacterium salinarum]; 10 mM for NADH (above) [Halobacterium salinarum, Haloferax volcanii]; 20 mM for 2-oxoglutarate (above) [Haloferax volcanii, Natronobacterium gregoryi]; 30 mM for ATP (above) [Natronomonas pharaonis]
KM: 0.005 mM for oxaloacetate [Thermoplasma acidophilum]; 0.006 mM for acetyl-CoA [Thermoplasma acidophilum]; 0.007 mM for acetyl-CoA [Methanosarcina barkeri]; 0.01 mM for acetyl-CoA [Sulfolobus acidocaldarius]; 0.018 mM for oxaloacetate [Methanosarcina barkeri]; 0.02 mM for oxaloacetate [Sulfolobus acidocaldarius]; 0.038 mM for oxaloacetate [Haloferax volcanii]; 0.058 mM for oxaloacetate [Halobacterium salinarum]; 0.063 mM for oxaloacetate [Natronobacterium gregoryi]; 0.075 mM for acetyl-CoA [Haloferax volcanii]; 0.11 mM for acetyl-CoA [Natronobacterium gregoryi]; 0.21 mM for oxaloacetate [Natronomonas pharaonis]; 0.211 mM for acetyl-CoA [Halobacterium salinarum]; 0.45 mM for acetyl-CoA [Natronomonas pharaonis]
Specific activity: 0.002 µmol/min/mg [Methanosarcina barkeri]; 0.014 µmol/min/mg [Natronobacterium gregoryi]; 0.026 µmol/min/mg [Natronomonas pharaonis]; 0.051 µmol/min/mg [Halobacterium salinarum]; 0.061 µmol/min/mg [Haloferax volcanii]; 0.172 µmol/min/mg [Thermoplasma acidophilum]; 0.28 µmol/min/mg [Sulfolobus acidocaldarius]
Molecular weight: 83000 Da (gel filtration) [Sulfolobus acidocaldarius]; 85000 Da (gel filtration) [Thermoplasma acidophilum]; 105000 Da (gel filtration) [Haloferax volcanii, Natronococcus occultus]; 106000 Da (gel filtration) [Natronomonas pharaonis]; 111000 Da (gel filtration) [Halobacterium salinarum]; 112000 Da (gel filtration) [Haloarcula vallismortis, Natronobacterium gregoryi]
Temperature optimum: 30 °C [Natronomonas pharaonis]; 30 °C (enzyme assay at) [Methanosarcina barkeri, Halobacterium salinarum, Haloferax volcanii, Natronobacterium gregoryi]; 55 °C (enzyme assay at) [Sulfolobus acidocaldarius, Thermoplasma acidophilum]

Rault-Leonardon, M.; Atkinson, M.A.L.; Slaughter, C.A.; Moomaw, C.R.; Srere, P.A. Azotobacter vinelandii citrate synthase (1995), Biochemistry, 34, 257-263.
Organisms: Azotobacter vinelandii
Natural substrates and products: acetyl-CoA + oxaloacetate + H2O -> citrate + CoA (high activity necessary for N2 fixation)
Substrates and products: acetyl-CoA + oxaloacetate + H2O -> citrate + CoA
Cofactors: AMP (positive effector)
Metals and ions: KCl
Inhibitors (-): NADH (70% inhibition at 2 mM, completely reversed by 0.17 mM 5'-AMP)
Ki: 0.012 mM for NADH (in 20 mM Tris-HCl); 0.66 mM for NADH (in 0.1 M Tris-HCl)
KM: allosteric, Hill coefficient: 1.5; 0.014 mM for acetyl-CoA (with 0.1 M KCl)
kcat: 111 s-1 for oxaloacetate; 170 s-1 for oxaloacetate (with 0.1 mM KCl); 174 s-1 for acetyl-CoA (with 0.1 M KCl)
Subunits: hexamer (6 * 48000, SDS-PAGE)
Molecular weight: alignment of partial amino acid sequence; 48000 Da (6 * 48000, SDS-PAGE); 249000-275000 Da (equilibrium sedimentation); 330000 Da (gel filtration)
pH optimum: 7.5 (enzyme assay at)
Temperature optimum: 25 °C (enzyme assay at)
Purification: partial
Names used: CS

Mahlen, A. Purification and some properties of citrate synthase from Penicillium spiculisporum (1972), Eur. J. Biochem., 29, 60-66.
Organisms: Talaromyces trachyspermus
Substrates and products: acetyl-CoA + oxaloacetate + H2O -> citrate + CoA
Metals and ions: Mg2+ (reduces ATP inhibition)
Inhibitors (-): ATP (competitive against acetyl-CoA, inhibition reduced by Mg2+); Dithionitrobenzoate; iodoacetamide; lauroyl-CoA
Ki: 3.5 mM for ATP
KM: 0.011 mM for oxaloacetate (in presence of KCl); 0.03 mM for acetyl-CoA; 0.05 mM for acetyl-CoA (in presence of 2.5 mM ATP); 0.07 mM for oxaloacetate; 0.08 mM for acetyl-CoA (in presence of 5 mM ATP)
Specific activity: 50-60 µmol/min/mg (partially purified enzyme)
Molecular weight: 60000-70000 Da (gel filtration)
pH optimum: 8.1 (enzyme assay at)
Temperature optimum: 25 °C (enzyme assay at)
Stability: very labile, 97% loss of activity after 2 d at 0°C due to aggregation
Purification: partial

Johnson, D.E.; Hanson, R.S. Bacterial citrate synthases: purification, molecular weight and kinetic mechanism (1974), Biochim. Biophys. Acta, 350, 336-353.
Organisms: Acinetobacter calcoaceticus subsp. anitratus, Azotobacter vinelandii, Azotobacter vinelandii OP, Bacillus subtilis, Bacillus subtilis HS2A2
Reaction and mechanism: acetyl-CoA + H2O + oxaloacetate = citrate + CoA (random sequential reaction order mechanism) [Bacillus subtilis, Acinetobacter calcoaceticus subsp. anitratus, Azotobacter vinelandii]
Natural substrates and products: acetyl-CoA + oxaloacetate + H2O -> citrate + CoA (entry step to tricarboxylic acid cycle) [Bacillus subtilis, Acinetobacter calcoaceticus subsp. anitratus, Azotobacter vinelandii, Bacillus subtilis HS2A2, Azotobacter vinelandii OP]
Substrates and products: acetyl-CoA + oxaloacetate + H2O -> citrate + CoA [Bacillus subtilis, Acinetobacter calcoaceticus subsp. anitratus, Azotobacter vinelandii, Bacillus subtilis HS2A2, Azotobacter vinelandii OP]
Metals and ions: KCl [Acinetobacter calcoaceticus subsp. anitratus, Azotobacter vinelandii]
Activators (+): alpha-ketoglutarate [Acinetobacter calcoaceticus subsp. anitratus]; AMP (slight activation) [Acinetobacter calcoaceticus subsp. anitratus]
Inhibitors (-): acetyl-CoA (no inhibition) [Acinetobacter calcoaceticus subsp. anitratus, Azotobacter vinelandii]; acetyl-CoA (substrate inhibition at high concentration) [Bacillus subtilis]; ATP (possibly involved in enzyme regulation) [Acinetobacter calcoaceticus subsp. anitratus, Azotobacter vinelandii, Bacillus subtilis]; citrate (competitive with acetyl-CoA, noncompetitive with oxaloacetate) [Acinetobacter calcoaceticus subsp. anitratus, Azotobacter vinelandii, Bacillus subtilis]; CoA (competitive with acetyl-CoA, noncompetitive with oxaloacetate) [Acinetobacter calcoaceticus subsp. anitratus, Azotobacter vinelandii, Bacillus subtilis]; NADH (12% inhibition at 1 mM) [Acinetobacter calcoaceticus subsp. anitratus]; NADH [Azotobacter vinelandii]; NADPH (29% inhibition at 0.25 mM) [Acinetobacter calcoaceticus subsp. anitratus]; oxaloacetate (no inhibition) [Acinetobacter calcoaceticus subsp. anitratus, Azotobacter vinelandii]; oxaloacetate (substrate inhibition) [Bacillus subtilis]
Ki: 0.75 mM for ATP (versus acetyl-CoA) [Azotobacter vinelandii]; 1 mM for ATP [Bacillus subtilis]
KM: 0.02 mM for oxaloacetate [Azotobacter vinelandii]; 0.08 mM for acetyl-CoA [Azotobacter vinelandii]; 0.1 mM for acetyl-CoA [Acinetobacter calcoaceticus subsp. anitratus]; 0.6 mM for acetyl-CoA [Bacillus subtilis]
kcat: 942 s-1 for citrate [Acinetobacter calcoaceticus subsp. anitratus]; 2100 s-1 for citrate [Azotobacter vinelandii]
Specific activity: 2.6 µmol/min/mg (partially purified enzyme) [Bacillus subtilis]; 52.3 µmol/min/mg (purified enzyme) [Azotobacter vinelandii]; 235 µmol/min/mg (purified enzyme) [Acinetobacter calcoaceticus subsp. anitratus]; 523 µmol/min/mg [Azotobacter vinelandii]
Subunits: tetramer (4 * 58500, sedimentation equilibrium in guanidine-HCl and dithiothreitol) [Azotobacter vinelandii]; tetramer (4 * 69000, sedimentation equilibrium in guanidine-HCl and dithiothreitol) [Acinetobacter calcoaceticus subsp. anitratus]
Molecular weight: 58500 Da (4 * 58500, sedimentation equilibrium in guanidine-HCl and dithiothreitol) [Azotobacter vinelandii]; 60000-95000 Da (gel filtration, sedimentation equilibrium centrifugation) [Bacillus subtilis]; 69000 Da (4 * 69000, sedimentation equilibrium in guanidine-HCl and dithiothreitol) [Acinetobacter calcoaceticus subsp. anitratus]; 242000 Da (sedimentation equilibrium centrifugation) [Acinetobacter calcoaceticus subsp. anitratus]; 250000 Da (sedimentation equilibrium centrifugation) [Azotobacter vinelandii]
Temperature optimum: 30 °C (enzyme assay at) [Bacillus subtilis, Acinetobacter calcoaceticus subsp. anitratus, Azotobacter vinelandii]
Stability: very labile, glycerol, 20% v/v or more stabilizes [Bacillus subtilis]
Purification: partial [Bacillus subtilis]

Higa, A.; Cazzulo, J.J. Some properties of the citrate synthase from the extreme halophile, Halobacterium cutirubrum (1975), Biochem. J., 147, 267-274.
Organisms: Halobacterium salinarum
Substrates and products: acetyl-CoA + oxaloacetate + H2O -> citrate + CoA
Metals and ions: Ca2+ (as CaCl2, inhibition at concentrations higher than 50 mM); K+ (activation, Cl- most efficient anion); KCl (maximal activation at 3 M); Mg2+ (as MgCl2, inhibition at concentrations higher than 50 mM); NaCl
Inhibitors (-): low salt concentrations inactivate reversibly
KM: Km increases 5fold with salt concentration from 1 to 3 M, overview; 0.018 mM for oxaloacetate (minimum at 1 M KCl); 0.26 mM for acetyl-CoA (minimum at 1 M KCl)
Specific activity: 27.45 µmol/min/mg
pH optimum: 7.6 (assay at)
Temperature optimum: 30 °C (enzyme assay at)
Thermal stability: cold-lability in presence of 3 M KCl, but not with NaCl up to 5 M
Stability: dilute solutions instable, best stabilized by high concentrations of NaCl or KCl
Storage: 4°C, Tris-HCl buffer, pH 7.6, high protein concentration, below 20% loss of activity in 2 months

Porter, J.S.; Wright, B.E. Partial purification and characterization of citrate synthase from Dictyostelium discoideum (1977), Arch. Biochem. Biophys., 181, 155-163.
Organisms: Dictyostelium discoideum, Dictyostelium discoideum NC-4 / ATCC 24697
Reaction and mechanism: acetyl-CoA + H2O + oxaloacetate = citrate + CoA (ordered sequential mechanism) [Dictyostelium discoideum]
Natural substrates and products: acetyl-CoA + oxaloacetate + H2O <=> citrate + CoA (key enzyme of tricarboxylic acid cycle) [Dictyostelium discoideum, Dictyostelium discoideum NC-4 / ATCC 24697]
Substrates and products: acetyl-CoA + oxaloacetate + H2O <=> citrate + CoA [Dictyostelium discoideum, Dictyostelium discoideum NC-4 / ATCC 24697]
Metals and ions: (NH4)2SO4 (activates at at least 0.5 mM) [Dictyostelium discoideum]
Activators (+): ammonium sulfate (activates at 0.5 mM) [Dictyostelium discoideum]
Inhibitors (-): 2-oxoglutarate (no inhibition) [Dictyostelium discoideum]; acetyl-CoA (no inhibition) [Dictyostelium discoideum]; ATP (no inhibition) [Dictyostelium discoideum]; CoA (competitive with acetyl-CoA, noncompetitive with oxaloacetate) [Dictyostelium discoideum]; NADH (no effect) [Dictyostelium discoideum]; oxaloacetate (no inhibition) [Dictyostelium discoideum]; p-chloromercuribenzoate (can be restored by dithiothreitol treatment) [Dictyostelium discoideum]
Ki: 0.11 mM for CoA [Dictyostelium discoideum]
KM: 0.007 mM for oxaloacetate [Dictyostelium discoideum]; 0.01 mM for acetyl-CoA [Dictyostelium discoideum]
Specific activity: 471.7 µmol/min/mg (partially purified enzyme) [Dictyostelium discoideum]
Molecular weight: 110000 Da (gel filtration) [Dictyostelium discoideum]
pH range: 7.2-9 [Dictyostelium discoideum]
Temperature optimum: 23 °C (enzyme assay at) [Dictyostelium discoideum]
Stability: destabilization by all salts, exception is ammonium sulfate, which stabilizes at low concentration [Dictyostelium discoideum]; dithiothreitol stabilizes for about 5 days [Dictyostelium discoideum]
Storage: 0°C, below, Tris-HCl buffer, pH 7.0, 1 mM dithiothreitol and 5 mg/ml bovine serum albumin, several months [Dictyostelium discoideum]; 4°C, Tris-HCl buffer, pH 7.0, 1 mM dithiothreitol, 1 day [Dictyostelium discoideum]
Purification: partial [Dictyostelium discoideum]

Higa, A.I.; Massarini, E.; Cazzulo, J.J. Purification and some properties of the citrate synthase from a marine Pseudomonas (1978), Can. J. Microbiol., 24, 215-221.
Organisms: Pseudomonas sp.
Protein: marine, 2 enzyme forms with different molecular weight, kinetic and regulatory properties, dissociated CS I /native CS II
Substrates and products: acetyl-CoA + oxaloacetate + H2O -> citrate + CoA
Cofactors: AMP (only CS II, counteracted by NADP)
Metals and ions: KCl; phosphate
Activators (+): AMP (CS II, counteracted by NADH)
Inhibitors (-): 5,5'-dithiobis(2-nitrobenzoate) (inactivation, half-lifes at 0.4 mM: 2.8 min for CS 1, 50 min for CS II); ADP (CS II insensitive, CS I inhibited competitively with acetyl-CoA, noncompetitively with oxaloacetate); AMP (CS II insensitive, CS I inhibited competitively with acetyl-CoA, noncompetitively with oxaloacetate); ATP (CS II insensitive, CS I inhibited); KCl (CS I inhibited competitively with acetyl-CoA, noncompetitively with oxaloacetate); NADH (CS II inhibited, CS II insensitive; weak inhibition, reversible by AMP, hinders the activation by AMP, CS II)
KM: 0.02 mM for oxaloacetate (CS I); 0.035 mM for acetyl-CoA (CS I); 0.05 mM for oxaloacetate (CS II); 0.45 mM for acetyl-CoA (CS II)
Specific activity: 102.7 µmol/min/mg (purified enzyme)
Subunits: dimer (2 * 53000, SDS-PAGE, CS I, reassociation to CS II possible); hexamer (6 * 53000, SDS-PAGE, CS II)
Molecular weight: 53000 Da (2 * 53000, SDS-PAGE, CS I, reassociation to CS II possible); 53000 Da (6 * 53000, SDS-PAGE, CS II); 100000 Da (gel filtration); 100000 Da (CS I); 300000 Da (CS II, gel filtration)
pH optimum: 7.6 (enzyme assay at)
Temperature optimum: 30 °C (enzyme assay at)
Stability: CS II much more stable than CS I
Storage: 4°C, Tris-HCl buffer, pH 7.6, 0.2 M KCl, 20% loss of activity after 1 month, only CS II

Weitzman, P.D.J. Anomalous citrate synthase from Thermus aquaticus (1978), J. Gen. Microbiol., 106, 383-386.
Organisms: Thermus aquaticus
Substrates and products: acetyl-CoA + oxaloacetate + H2O -> citrate + CoA
Inhibitors (-): ATP (20%, 40%, and 60% inhibition at 1 mM, 2 mM, and 5 mM ATP, respectively); NADH (inhibition only with gram-negative bacterial enzymes; no effect)
KM: 0.007 mM for acetyl-CoA
Molecular weight: gram-negative bacteria: approximately 250000, gram-positive-bacteria and eucaryotes: approximately 100000; 98000 Da (gel filtration)
pH optimum: 8 (enzyme assay at)
Temperature optimum: 25 °C (enzyme assay at)
Thermal stability: 80 °C (stable up to 5 min)

Okabayashi, K.; Nakano, E. Partial purification and properties of citrate synthase from sea urchin eggs (1979), J. Biochem., 85, 1061-1066.
Organisms: Heliocidaris crassispina
Protein: sea urchin
Substrates and products: acetyl-CoA + oxaloacetate + H2O -> citrate + CoA
Inhibitors (-): ADP; AMP; ATP (44% inhibition at 5 mM); CaCl2 (29% inhibition at 10 mM); Cations (monovalent and divalent); CTP (poor); GTP (poor); iodoacetamide (10% inhibition at 0.002 mM); KCl (9% inhibition at 50 mM); MgCl2 (32% inhibition at 10 mM); MnCl2 (56% inhibition at 10 mM); NaCl (15% inhibition at 50 mM); p-chloromercuribenzoate (6% loss at 0.002 mM); TTP (poor); UTP (poor)
KM: 0.0032 mM for oxaloacetate; 0.033 mM for acetyl-CoA
Specific activity: 1190 µmol/min/mg (partially purified enzyme)
Source tissue: egg
Molecular weight: 100000 Da (gel filtration)
pH optimum: 7.8
Temperature optimum: 25 °C (enzyme assay at)
pH stability: 7 (unstable below)
Thermal stability: oxaloacetate protects against heat denaturation; 50 °C (in presence of oxaloacetate 70% of activity retained after 10 min, in absence of oxaloacetate complete loss of activity, acetyl-CoA does not protect)
Storage: 4°C, phosphate buffer, pH 7.4, 20% loss of activity after 2 weeks
Purification: partial

Alejandre, M.J.; Segovia, J.I.; Zaera, M.F.; Garcia-Peregrin, E. Characteristics of citrate synthase from Agave americana L. leaves (1979), Z. Pflanzenphysiol., 94, 85-93.
Organisms: Agave americana
Substrates and products: acetyl-CoA + oxaloacetate + H2O <=> citrate + CoA
Inhibitors (-): ATP (50% inhibition at 7.5 mM, acetyl-CoA protects)
Ki: 7.5 mM for ATP
KM: 0.11 mM for oxaloacetate; 0.2 mM for acetyl-CoA
Localisation: distribution
Source tissue: leaf
pH optimum: 7.5-8
pH range: 7-9
Temperature optimum: 35 °C
Temperature range: 20-50 °C
Thermal stability: 50 °C (rapid inactivation)

Iredale, S.E. Properties of citrate synthase from Pisum sativum mitochondria (1979), Phytochemistry, 18, 1057.
Organisms: Pisum sativum
Natural substrates and products: acetyl-CoA + oxaloacetate + H2O -> citrate + CoA (entry step to tricarboxylic acid cycle)
Substrates and products: acetyl-CoA + oxaloacetate + H2O -> citrate + CoA
Inhibitors (-): 5,5'-dithiobis(2-nitrobenzoate) (no inhibition); ADP (25% inhibition at 5 mM); AMP (8% inhibition at 5 mM); ATP (50% inhibition at 5 mM, competitive against acetyl-CoA; feed back inhibition); HgCl2 (weak inhibition); NADH (no effect); p-hydroxymercuribenzoate (60% inhibition at 0.1 mM, protection by oxaloacetate)
Ki: 5 mM for ATP
KM: 0.016 mM for oxaloacetate; 0.031 mM for acetyl-CoA
Localisation: mitochondrion
Source tissue: epicotyl
pH optimum: 8.6
Temperature optimum: 25 °C (enzyme assay at)

Robinson, M.S.; Easom, R.A.; Danson, M.J.; Weitzman, P.D.J. Citrate synthase of Escherichia coli. Characterization of the enzyme from a plasmid-cloned gene and amplification of the intracellular levels (1983), FEBS Lett., 154, 51-54.
Organisms: Escherichia coli
Substrates and products: acetyl-CoA + oxaloacetate + H2O -> citrate + CoA
Inhibitors (-): 2-oxoglutarate; NADH (allosteric)
Specific activity: 62.6 µmol/min/mg (purified enzyme)
Subunits: hexamer (6 * 44000, SDS-PAGE, 6 * 49000, guanidine-HCl gel filtration)
Molecular weight: 44000 Da (6 * 44000, SDS-PAGE, 6 * 49000, guanidine-HCl gel filtration); 49000 Da (6 * 44000, SDS-PAGE, 6 * 49000, guanidine-HCl gel filtration); 269000 Da (gel filtration)
Purification: recombinant protein expressed from plasmid

Robinson, M.S.; Danson, M.J.; Weitzman, P.D. Citrate synthase from a gram-positive bacterium (1983), Biochem. J., 213, 53-59.
Organisms: Priestia megaterium, Priestia megaterium D101
Substrates and products: acetyl-CoA + oxaloacetate + H2O -> citrate + CoA [Priestia megaterium, Priestia megaterium D101]
Inhibitors (-): ADP (10 mM, 64% inhibition; 64% inhibition at 10 mM) [Priestia megaterium]; AMP (10 mM, 36% inhibition; 36% inhibition at 10 mM) [Priestia megaterium]; ATP (10 mM, 79% inhibition; 79% inhibition at 10 mM) [Priestia megaterium]; NAD+ (10 mM, 9% inhibition) [Priestia megaterium]; NADH (10 mM, 31% inhibition; 1-10 mM; non-specific, 31% inhibition at 10 mM) [Priestia megaterium]; NADP+ (10 mM, 32% inhibition) [Priestia megaterium]; NADPH (10 mM, 57% inhibition; 57% inhibition at 10 mM) [Priestia megaterium]
KM: 0.012 mM for oxaloacetate [Priestia megaterium]; 0.076 mM for acetyl-CoA [Priestia megaterium]
Specific activity: 21.6 µmol/min/mg [Priestia megaterium]; 21.6 µmol/min/mg (purified enzyme) [Priestia megaterium]
Subunits: dimer (2 * 40300, SDS-PAGE, gel filtration in guanidine-HCl, amino acid composition) [Priestia megaterium]; dimer (2 * 40300, SDS-PAGE, gel filtration in guanidinium chloride) [Priestia megaterium]
Molecular weight: 40300 Da (2 * 40300, SDS-PAGE, gel filtration in guanidine-HCl, amino acid composition) [Priestia megaterium]; 40300 Da (2 * 40300, SDS-PAGE, gel filtration in guanidinium chloride) [Priestia megaterium]; 84000 Da (gel filtration) [Priestia megaterium]; 84000 Da (Stokes radius, sedimentation coefficient) [Priestia megaterium]
pH optimum: 8 (enzyme assay at) [Priestia megaterium]
Temperature optimum: 25 °C (enzyme assay at) [Priestia megaterium]
Stability: very instable without glycerol [Priestia megaterium]
Storage: 4°C, pure citrate synthase is completely stable for at least 6 months [Priestia megaterium]; 4°C, Tris-HCl buffer, pH 8.0, 20% v/v glycerol and 0.1 M KCl, at least 6 months [Priestia megaterium]

Grossebuter, W.; Goerisch, H. Partial purification and properties of citrate synthase from the thermoacidophilic archaebacteria Thermoplasma acidophilum and Sulfolobus acidocaldarius (1985), Syst. Appl. Microbiol., 6, 119-124.
Organisms: Sulfolobus acidocaldarius, Sulfolobus acidocaldarius 98-3 / DSM 639, Thermoplasma acidophilum, Thermoplasma acidophilum 122-1B3 / ATCC 27658
Substrates and products: acetyl-CoA + oxaloacetate + H2O -> citrate + CoA [Sulfolobus acidocaldarius, Thermoplasma acidophilum, Sulfolobus acidocaldarius 98-3 / DSM 639, Thermoplasma acidophilum 122-1B3 / ATCC 27658]
Inhibitors (-): ATP (competitive against acetyl-CoA) [Sulfolobus acidocaldarius, Thermoplasma acidophilum]; NADH (competitive against acetyl-CoA) [Sulfolobus acidocaldarius, Thermoplasma acidophilum]; NADPH (competitive against acetyl-CoA) [Sulfolobus acidocaldarius, Thermoplasma acidophilum]
Ki: 0.4 mM for ATP [Sulfolobus acidocaldarius]; 0.5 mM for ATP [Thermoplasma acidophilum]; 0.8 mM for NADPH [Sulfolobus acidocaldarius]; 4.4 mM for NADH [Sulfolobus acidocaldarius]; 4.9 mM for NADPH [Thermoplasma acidophilum]; 10.4 mM for NADH [Thermoplasma acidophilum]
KM: 0.0041 mM for oxaloacetate [Thermoplasma acidophilum]; 0.006 mM for acetyl-CoA [Thermoplasma acidophilum]; 0.01 mM for acetyl-CoA [Sulfolobus acidocaldarius]; 0.026 mM for oxaloacetate [Sulfolobus acidocaldarius]
Specific activity: 14 µmol/min/mg (partially purified enzyme) [Sulfolobus acidocaldarius]; 18.8 µmol/min/mg (partially purified enzyme) [Thermoplasma acidophilum]
Molecular weight: 68000 Da (gel filtration) [Thermoplasma acidophilum]; 73000 Da (gel filtration) [Sulfolobus acidocaldarius]
Thermal stability: 80 °C (90% of activity after 10 min) [Sulfolobus acidocaldarius]; 80 °C (65% of activity retained after 10 min) [Thermoplasma acidophilum]
Purification: partial [Sulfolobus acidocaldarius, Thermoplasma acidophilum]

Otto, R. Regulatory and molecular properties of citrate synthases from methylotrophs (1986), FEMS Microbiol. Lett., 34, 191-194.
Organisms: Arthrobacter sp., Arthrobacter sp. 2B2, Bacillus subtilis, Bacillus subtilis S2A1, Methylophilus methylotrophus, Hyphomicrobium sp.
Protein: strains X and Hanham [Hyphomicrobium sp.]
Natural substrates and products: acetyl-CoA + oxaloacetate + H2O -> citrate + CoA [Bacillus subtilis, Bacillus subtilis S2A1]; acetyl-CoA + oxaloacetate + H2O -> citrate + CoA (only anabolic pathway) [Arthrobacter sp., Methylophilus methylotrophus, Hyphomicrobium sp., Arthrobacter sp. 2B2]
Substrates and products: acetyl-CoA + oxaloacetate + H2O -> citrate + CoA [Arthrobacter sp., Methylophilus methylotrophus, Hyphomicrobium sp., Arthrobacter sp. 2B2]
Inhibitors (-): ATP [Bacillus subtilis]; NADH (not, only gram-negative facultative methylotrophs) [Arthrobacter sp., Hyphomicrobium sp., Methylophilus methylotrophus]
Ki: 0.4-12 mM for NADH (strains X and Hanham) [Hyphomicrobium sp.]
KM: influence of NADH and AMP on Km for acetyl-CoA [Hyphomicrobium sp.]; 0.143-0.161 mM for acetyl-CoA (strains X and Hanham) [Hyphomicrobium sp.]
Molecular weight: small and large enzyme [Bacillus subtilis, Arthrobacter sp., Methylophilus methylotrophus, Hyphomicrobium sp.]; 150000 Da (above: gram-negative methylotrophs, below: gram-positive methylotrophs) [Arthrobacter sp., Methylophilus methylotrophus, Hyphomicrobium sp.]

Russell, R.J.M.; Ferguson, J.M.C.; Hough, D.W.; Danson, M.J.; Taylor, G.L. The crystal structure of citrate synthase from the hyperthermophilic archaeon Pyrococcus furiosus at 1.9 Angstroem resolution (1997), Biochemistry, 36, 9983-9994.
Organisms: Pyrococcus furiosus
Protein: gltA (Q53554)
Reaction and mechanism: acetyl-CoA + H2O + oxaloacetate = citrate + CoA (active site)
Substrates and products: acetyl-CoA + oxaloacetate + H2O -> citrate + CoA
Subunits: subunit organisation from crystal structure, dimer
Molecular weight: secondary and tertiary structure
Thermal stability: 47 °C (half-life 4.7 min); 70 °C (half-life 56.8 min); 100 °C (half-life: 17 min, structural basis)
Crystal structure: hanging drop vapour diffusion method, room temperature, 2 mg/ml protein concentration, precipitation by 0.1 M sodium citrate and 0.1 M ammonium phosphate, 20 mM Tris-HCl, pH 8.0, 25 mM KCl, x-ray structure analysis, structural basis of high thermostability
Purification: recombinant enzyme from E. coli

Sautter, C.; Keller, G.; Hock, B. Glyoxysomal citrate synthase from watermelon cotyledons: immunochemical localization and heterologous translation in Xenopus oocytes (1988), Planta, 173, 289-297.
Organisms: Citrullus lanatus subsp. vulgaris
Protein: water melon, mitochondrial and glyoxysomal isoenzyme
Natural substrates and products: acetyl-CoA + oxaloacetate + H2O -> citrate + CoA (key enzyme of glyoxylate cycle in fat-storing seedlings)
Substrates and products: acetyl-CoA + oxaloacetate + H2O -> citrate + CoA
Inhibitors (-): 5,5'-dithiobis(2-nitrobenzoate) (inactivation of the glyoxysomal isozyme, half-life: approx. 1 min, not mitochondrial isozyme); ATP
Ki: 0.33 mM for ATP (mitochondrial isozyme); 2.6 mM for ATP (glyoxysomal isozyme)
Specific activity: 0.764 µmol/min/mg (purified glyoxysomal isozyme)
Localisation: glyoxysome; mitochondrion
Source tissue: cotyledon
Subunits: x * 48000, glyoxysomal isozyme, SDS-PAGE
Molecular weight: 48000 Da (x * 48000, glyoxysomal isozyme, SDS-PAGE)
pH optimum: 8 (enzyme assay at)
Temperature optimum: 25 °C (enzyme assay at)
Cloning: in vitro translation of glyoxysomal isozyme, heterologous expression in Xenopus laevis oocytes
Purification: mitochondrial isozyme partially, glyoxysomal isozyme to homogeneity

Loehlein-Wehrhahn, G.; Goepfert, P.; Eggerer, H. Purification and properties of an archaebacterial enzyme: citrate synthase from Sulfolobus solfataricus (1988), Biol. Chem. Hoppe-Seyler, 369, 109-113.
Organisms: Saccharolobus solfataricus
Substrates and products: acetyl-CoA + oxaloacetate + H2O -> citrate + CoA
Inhibitors (-): ATP (competitive against acetyl-CoA); NADH (competitive against acetyl-CoA)
Ki: 0.36 mM for ATP; 3-4 mM for NADH; 3.5 mM for NADH
KM: 0.007 mM for acetyl-CoA; 0.02 mM for oxaloacetate
Specific activity: 18 µmol/min/mg (purified enzyme)
Subunits: dimer (2 * 40000, SDS-PAGE)
Molecular weight: 40000 Da (2 * 40000, SDS-PAGE); 80000 Da (gel filtration)
Thermal stability: 90 °C (100% stable, 10 min); 95 °C (90% loss of activity after 10 min)
Storage: -20°C, Tris-HCl buffer, pH 8.0, 1 year

Smith, L.D.; Stevenson, K.J.; Hough, D.W.; Danson, M.J. Citrate synthase from the thermophilic archaebacteria Thermoplasma acidophilum and Sulfolobus acidocaldarius (1987), FEBS Lett., 225, 277-281.
Organisms: Sulfolobus acidocaldarius, Sulfolobus acidocaldarius 98-3 / DSM 639, Thermoplasma acidophilum
Protein: strain DSM 1728 [Thermoplasma acidophilum]
Substrates and products: acetyl-CoA + oxaloacetate + H2O -> citrate + CoA [Sulfolobus acidocaldarius, Thermoplasma acidophilum, Sulfolobus acidocaldarius 98-3 / DSM 639]
Specific activity: 41 µmol/min/mg [Thermoplasma acidophilum]; 53 µmol/min/mg [Sulfolobus acidocaldarius]
Subunits: dimer (2 * 41000, SDS-PAGE) [Sulfolobus acidocaldarius]; dimer (2 * 43000, SDS-PAGE) [Thermoplasma acidophilum]
Molecular weight: N-terminal protein sequence alignment [Thermoplasma acidophilum]; 41000 Da (2 * 41000, SDS-PAGE) [Sulfolobus acidocaldarius]; 43000 Da (2 * 43000, SDS-PAGE) [Thermoplasma acidophilum]; 83000 Da (gel filtration) [Sulfolobus acidocaldarius]; 85000 Da (gel filtration) [Thermoplasma acidophilum]
Temperature optimum: 55 °C (enzyme assay at) [Sulfolobus acidocaldarius, Thermoplasma acidophilum]

Henderson, R.A.; Jones, C.W. Poly-3-hydroxybutyrate production by washed cells of Alcaligenes eutrophus, purification, characterization and potential regulatory role of citrate synthase (1997), Arch. Microbiol., 168, 486-492.
Organisms: Cupriavidus necator
Protein: basonym Alcaligenes eutrophus
Natural substrates and products: acetyl-CoA + oxaloacetate + H2O -> citrate + CoA (involved in poly 3-hydroxybutyrate synthesis)
Substrates and products: acetyl-CoA + oxaloacetate + H2O -> citrate + CoA
KM: 0.094 mM for acetyl-CoA; 0.12 mM for oxaloacetate
Specific activity: 64 µmol/min/mg (purified enzyme)
Subunits: hexamer (6 * 47000, SDS-PAGE, or homopentamer)
Molecular weight: 47000 Da (6 * 47000, SDS-PAGE, or homopentamer); 227000 Da (gel filtration)
pH optimum: 8 (enzyme assay at)
Temperature optimum: 34 °C (enzyme assay at)
Application: synthesis (involved in poly 3-hydroxybutyrate formation)

Sievers, M.; Stoeckli, M.; Teuber, M. Purification and properties of citrate synthase from Acetobacter europaeus (1997), FEMS Microbiol. Lett., 146, 53-58.
Organisms: Komagataeibacter europaeus
Substrates and products: acetyl-CoA + oxaloacetate + H2O -> citrate + CoA
Activators (+): acetate
Inhibitors (-): ATP (25% inhibition at 10 mM)
KM: 0.02 mM for oxaloacetate; 0.051 mM for acetyl-CoA
Specific activity: 230 µmol/min/mg (purified enzyme)
Subunits: hexamer (6 * 46000, SDS-PAGE, amino-terminal amino acid sequence)
Molecular weight: N-terminal protein sequence; 46000 Da (6 * 46000, SDS-PAGE, amino-terminal amino acid sequence); 280000 Da (gel filtration)
pH optimum: 8.1
Storage: -20°C, potassium phosphate buffer, pH 7.2, 15% glycerol, several weeks